ABHD14A (Homo sapiens): relations recorded in Comparative Toxicogenomics Database
Pathway Commons computed the links between genes from records about chemicals. Many just mean that two genes share a chemical or a treatment in the cited papers.

ABHD14A has its expression controlled by NOG [PMID 27188386].
ABHD14A is affected by 4,4'-sulfonyldiphenol [PMID 31601247]; Arsenic [PMID 25304211]; Resveratrol [PMID 23557933]; Vitamin E [PMID 19244175]; acrylamide [PMID 28959563, 32763439]; benzo[a]pyrene diol epoxide I [PMID 20382639]; cisplatin [PMID 27392435]; cyclosporin A [PMID 20106945, 25562108]; dexamethasone [PMID 25047013]; diazinon [PMID 22964155]; dorsomorphin [PMID 27188386]; doxorubicin [PMID 29803840]; mercury dibromide [PMID 26272509, 27188386]; p-chloromercuribenzoic acid [PMID 26272509, 27188386]; panobinostat [PMID 26272509, 27188386]; paracetamol [PMID 17585979, 29067470]; phenylmercury acetate [PMID 26272509, 27188386]; valproic acid [PMID 17292431, 23179753, 24383497, 24935251, 25979313, 26272509 and 3 more].